G00144 + Palmitoyl-CoA <=> G00145 + CoA
KEGG reaction R05918

Equation
G00144 + Palmitoyl-CoA <=> G00145 + CoA

Compounds
CoA (C00010, C21H36N7O16P3S)
Palmitoyl-CoA (C00154, C37H66N7O17P3S)

Substrate-product pairs
CoA / Palmitoyl-CoA (RC00004)

Pathways
Glycosylphosphatidylinositol (GPI)-anchor biosynthesis (map00563)
Metabolic pathways (map01100)

Modules
GPI-anchor biosynthesis, core oligosaccharide (M00065)

Enzymes
(EC 2.3.-.-)

Orthologs
glucosaminylphosphatidylinositol acyltransferase (PIGW, K05283): human PIGW; budding yeast GWT1; Arabidopsis AT4G17910
